MNXR142954: Cathode (Oxidized) exchange

Reaction: Cathode (Oxidized) [side 1] = Cathode (Oxidized) [side 2]
Mass and charge balanced. Transport between compartments.
Compounds:
- Cathode (Oxidized) (MNXM148128; biggM:elco)

The same reaction in each source database:
- BiGG EX_elco_e (Cathode (Oxidized) exchange): Cathode (Oxidized) [model boundary] = Cathode (Oxidized) [extracellular]
